Pathway figure: Recent advances in the genetics of systemic lupus erythematosus
Paper: Recent advances in the genetics of systemic lupus erythematosus. Donna L Thibault Flesher, et al. Expert Rev Clin Immunol. ;6(3):461-479. PMC2897739, F1
Automatic matches of the figure's words to Homo sapiens gene names (unchecked): IFNG, ATG5, TYK2, JAK1, IKZF1, LYN, IRF7, IRF5, STAT1, TNIP1, TRAF6, TNFAIP3, IRF8, UBE2L3, TNFSF4, NCF2, ETS1, IL12RB2, ITGAM, PRDM1, TLR9, FCGR2A, IFNAR1, IFNAR2
Automatic matches of the figure's words to Mus musculus gene names (unchecked): Ifna, Atg5, Tyk2, Jak1, Ikzf1, Lyn, Irf7, Irf5, Stat1, Stat2, Stat4, Tnip1, Traf6, Tnfaip3, Irf8, Ube2l3, Tnfsf4, Ncf2, Ets1, Itgam, Prdm1, Tlr9, Ifnar1, Ifnar2

Caption: Nucleic acid-sensing TLRs, which include TLR-3, -7, -8 and -9, are localized to endosomal compartments. SLE immune complexes that contain nucleic acids are bound by FCGR2A on the surface of dendritic cells and are subsequently internalized where they gain access to the endosome and activate TLRs. TLR7, TLR8 and TLR9 signal through the adaptor protein MyD88, the kinases IRAK1 and IRAK4, and the E3 ubiquitin ligase TRAF6. Upon stimulation, the IRF family members IRF5 and IRF7 are phosphorylated, dimerize and translocate to the nucleus where they induce transcription of IFN-I. IRF5 is also critical for the induction of proinflammatory cytokines in response to TLR stimulation. TLR signaling activates the NF-κB transcription factor, which promotes the induction of many proinflammatory cytokines and other inflammatory genes. TNFAIP3 is a negative regulator of TRAF6 and inhibits the activation of NFκB. IFN-Is, which include many subtypes of IFN-α and a single subtype of IFN-β, bind to their receptor, which is composed of two chains, IFNAR1 and IFNAR2. Signaling through the receptor results in the activation of receptor-associated Janus kinases, JAK1 and TYK2, which in turn promote the phosphorylation of the STAT family members STAT1, STAT2 and STAT4. Upon activation, STAT proteins dimerize, translocate to the nucleus and induce the expression of IFN-I-inducible genes. In many cases, the evidence supporting certain functions is preliminary or inconclusive, as indicated by the ‘?’and as described in the main text.ATG: Autophagy-specific gene; BDCA: Blood dendritic cell antigen; ETS1: v-ets erythroblastosis virus E26 oncogene homolog 1; FCGR2A: Fc fragment of IgG receptor IIa; IFN-I: Type I interferon; IFNAR: IFN (α and β) receptor; IKZF1: Ikaros family zinc finger 1; IRAK: IL-1 receptor-associated kinase; IRF: Interferon regulatory factor; ITGAM: Integrin α M; JAK: Janus kinase; LYN: v-yes-1 Yamaguchi sarcoma viral-related oncogene homolog; MyD88: Myeloid differentiation primary response gene 88; NCF2: Neutrophil cytosolic factor 2; PRDM1: PR domain containing 1; STAT: Signal transducer and activator of transcription; TLR: Toll-like receptor; TNFAIP: TNF-α-induced protein; TNFSF4: TNF ligand superfamily 4; TRAF6: TNF receptor-associated factor 6; TYK2: Tyrosine kinase 2; UBE2L3: Ubiquitin-conjugating enzyme E2L3.
